Caption: Two hypothetical hybrid DNA repair pathways that could promote repeat instability. A, an oxidized nucleotide within a repetitive tract is being removed by the BER pathway to create a nick. In the course of strand displacement synthesis, the displaced flap might form a DNA secondary structure (e.g. a hairpin). The structure is stabilized by MutSβ and gets incorporated into the DNA, resulting in a repeat expansion. B, when a repeat is located in an actively transcribed gene, RNA polymerase might promote formation of a DNA secondary structure, such as S-DNA. These structures, when additionally stabilized by MutSβ, stall the next RNA polymerase, triggering NER. The NER repair might lead to either excision or incorporation of a secondary structure, leading to repeat contraction (this scenario is shown) or expansion (not shown), respectively.
Paper: On the wrong DNA track: Molecular mechanisms of repeat-mediated genome instability. Alexandra N. Khristich, et al. J Biol Chem. 2020 Mar 27;295(13):4134-4170. PMC7105313, F9
Pathway figure: Two hypothetical hybrid DNA repair pathways that could promote repeat instability
